A biochemical reaction

Equation:
Androsterone + NADPH + H+ <=> Androstan-3alpha,17beta-diol + NADP+

Compounds:
- NADPH (C00005, C21H30N7O17P3)
- NADP+ (C00006, C21H29N7O17P3)
- H+ (C00080, H)
- Androsterone (C00523, C19H30O2)
- Androstan-3alpha,17beta-diol (C03852, C19H32O2)

Substrate-product pairs:
- Androsterone / Androstan-3alpha,17beta-diol (RC00127)

Pathways:
- Steroid hormone biosynthesis (map00140)
- Metabolic pathways (map01100)

Modules:
- C19-Steroid hormone biosynthesis (androgen backdoor pathway), pregnenolone => androsterone => dihydrotestosterone (M00977)

This reaction is androstan-3alpha,17beta-diol:NADP+ 17-oxidoreductase.
KEGG reaction R13219

Enzymes:
- 3(or 17)beta-hydroxysteroid dehydrogenase (EC 1.1.1.51)
- testosterone 17beta-dehydrogenase (NADP+) (EC 1.1.1.64)

Orthologs:
- aldo-keto reductase family 1 member C3 (AKR1C3, K04119): human AKR1C8, AKR1C3
- testosterone 17beta-dehydrogenase (NADP+) (HSD17B3, K10207): human HSD17B3
